Organism: Mus musculus

Ligands in cell-cell communication lists:
1. Wnt5a (Protein Wnt-5a): listed by Cain 2020, Yuzwa 2016
2. Cholesterol: listed by MEBOCOST; metabolite nuclear receptor
3. Cholesterol (made or released through Cel): listed by CellChatDB v2; Cholesterol signalling; non-protein signaling; PMID 12467577
4. Cholesterol (made or released through Dhcr24): listed by CellChatDB v2; Cholesterol signalling; non-protein signaling; PMID 12467577
5. Cholesterol (made or released through Dhcr7): listed by CellChatDB v2; Cholesterol signalling; non-protein signaling; PMID 12467577
6. Cholesterol (made or released through Lipa): listed by CellChatDB v2; Cholesterol signalling; non-protein signaling; PMID 12467577
7. Gdf5 (Growth/differentiation factor 5): listed by Cain 2020
8. Ngf (Beta-nerve growth factor): listed by Yuzwa 2016

Receptor: Rora
Protein name: Nuclear receptor ROR-alpha